Organism: Homo sapiens

Receptors in cell-cell communication lists:
OXER1 (Oxoeicosanoid receptor 1): listed by MEBOCOST, MetaLinksDB; metabolite receptor; metabolite activation
TRPV1 (Transient receptor potential cation channel subfamily V member 1): listed by MEBOCOST, MetaLinksDB; metabolite receptor; channel; metabolite activation

Ligand: 5-HETE